# 9'-cis-Neoxanthin
KEGG compound C13431

Properties
* Formula: C40H56O4
* Exact mass: 600.4179
* Mol weight: 600.87

Reactions
* Neoxanthin <=> 9'-cis-Neoxanthin (R06949)
* 9-cis-Violaxanthin <=> 9'-cis-Neoxanthin (R06951, EC 5.3.99.9)
* 9'-cis-Neoxanthin + Oxygen <=> Xanthoxin + C25-Allenic-apo-aldehyde (R06952, EC 1.13.11.51)

Pathways
* Carotenoid biosynthesis (map00906)
* Metabolic pathways (map01100)
* Biosynthesis of secondary metabolites (map01110)

Modules
* Abscisic acid biosynthesis, plants, 9'-cis-neoxanthin/9-cis-violaxanthin => abscisic acid (M00372)

Classification
* Lipids > PR  Prenol lipids > PR01 Isoprenoids > PR0107 C40 isoprenoids (tetraterpenes)
* Phytochemical compounds > Terpenoids > Carotenoids and apocarotenoids > Carotenoids

Cross-references
* CAS: 14660-91-4
* PubChem: 586173
* ChEBI: 32446 35306
* LIPIDMAPS: LMPR01070291
* KNApSAcK: C00003780
* PDB-CCD: NEX[PDBj]
* J-GLOBAL: J246.977D
